IdoA (cpd23457) in ModelSEED biochemistry

formula C6H9O7, charge -1, mass 194.0; SMILES O=C([O-])[C@@H]1O[C@@H](O)[C@H](O)[C@@H](O)[C@@H]1O; InChIKey AEMOLEFTQBMNLQ-VCSGLWQLSA-M

Synonyms: Iduronic_acid; alpha-L-idopyranuronate; alpha-L-iduronate

MetaCyc CPD-12515

Formed in:
- H2O + DERMATAN-L-IDURONATE <=> IdoA + Dermatan-NacGal (rxn17991, EC 3.2.1.76)
- Dermatan-Sulfate <=> Sulfate + N-Acetyl-beta-D-galactosamine + IdoA (rxn42545)
- H2O + Dermatan-Sulfate <=> IdoA + Dermatan-NacGal (rxn44975, EC 3.2.1.76)